TRIM62 (Homo sapiens): relations recorded in Comparative Toxicogenomics Database
Pathway Commons computed the links between genes from records about chemicals. Many just mean that two genes share a chemical or a treatment in the cited papers.

TRIM62 has its expression controlled by NOG [PMID 27188386].
TRIM62 is affected by 2,2',5,5'-tetrachlorobiphenyl [PMID 36804509]; Aflatoxin B2 alpha [PMID 30157460]; CGP 52608 [PMID 28238834]; Lactic Acid [PMID 30851411]; N(alpha)-methyl-L-tryptophan [PMID 31054353]; Resveratrol [PMID 23557933]; aflatoxin B1 [PMID 30157460]; benzo[a]pyrene [PMID 27901495, 30157460]; benzo[e]pyrene [PMID 30157460]; diallyl trisulfide [PMID 34995734]; dorsomorphin [PMID 27188386]; doxorubicin [PMID 29803840]; fulvestrant [PMID 31601247]; hydroquinone [PMID 31256213]; leflunomide [PMID 28988120]; methapyrilene [PMID 30157460]; naphthoquinone [PMID 23811387]; nickel sulfate [PMID 22714537]; paracetamol [PMID 29067470, 33387578]; phenylmercury acetate [PMID 26272509, 27188386]; sunitinib [PMID 31533062]; trichostatin A [PMID 28542535]; urethane [PMID 28818685]; valproic acid [PMID 19136453, 21427059, 23179753, 25979313, 28001369].
TRIM62 is in a complex with RORA.